Type: protein
Organism: Homo sapiens

Curated causal relations that act on it:
- AIIB/b3 integrin (complex: ITGB3, ITGA2B) up-regulates the activity of [this protein] by binding.
  Evidence (PMID 16418530; Homo sapiens, blood platelet): In response to agonist stimulation, the αIIbβ3 integrin on platelets is converted to an active conformation that binds fibrinogen and mediates platelet aggregation.
- MMP13 (Collagenase 3) destabilizes [this protein] by cleavage at Arg124 (LQQERPIrNSVDELN).
  Evidence (PMID 10930399; in vitro): Matrix metalloproteinases collagenase-2, macrophage elastase, collagenase-3, and membrane type 1-matrix metalloproteinase impair clotting by degradation of fibrinogen and factor XII  We have now investigated the role of collagenase-2 (MMP-8), macrophage elastase (MMP-12), collagenase-3 (MMP-13), and membrane type 1-matrix metalloproteinase (MT1-MMP, MMP-14) in the degradation of fibrinogen and Factor XII of the plasma clotting system. MMP-13 27YVATRDN g-chain  20ADSGEGD a-chain  124RNSVDXLNXN b-chain  442LRTGKEKV a-chain

Regulated entity: FGB
Identifier: P02675
Protein name: Fibrinogen beta chain